MetaCyc pathway: nitrobenzene degradation II

2 reactions in ModelSEED biochemistry, ordered through shared intermediates.

1. rxn07520 | nitrobenzene 1,2-dioxygenase | O2 + 2 H+ + Nitrobenzol => Nitrite + Catechol | EC 1.14.-.-
2. rxn47840 | unnamed reaction | NADH + O2 + H+ + Nitrobenzol => NAD + Nitrite + Catechol

Classes: Nitrobenzene Degradation; Nitroaromatic Compound Degradation; Aromatic Compound Degradation; Degradation/Utilization/Assimilation